Organism: Escherichia coli K-12 MG1655
General function: protein transport by the Sec complex
Specific function: Essential subunit of the protein translocation channel SecYEG. Clamps together the 2 halves of SecY. May contact the channel plug during translocation. Overexpression of some hybrid proteins has been thought to jam the protein secretion apparatus resulting in cell death; while this may be true it also results in FtsH-mediated degradation of SecY.

## Gene Ontology
Function: cell envelope Sec protein transport complex; integral component of membrane; integral component of plasma membrane; intracellular; intracellular protein transmembrane transport; intracellular protein transport; P-P-bond-hydrolysis-driven protein transmembrane transporter activity; plasma membrane; protein secretion; protein targeting; protein transport by the Sec complex

Protein: Protein translocase subunit SecE (secE, b3981, UniProt P0AG96)